SynGO synapse annotation of Rpl4
GO-CAM causal activity model. Organism: Mus musculus.
Rationale: 18/5/2018 Pim rule: NAS_CPLX_1 rationale: Ribosomes are present in the axonal compartment (Fig.1, RL22 used as marker protein using the RiboTag mouse line; electron and fluorescence microscopy) and protein translation is shown to occur in this compartment (PMID:27321671). RL4 is a generally accepted constituent of the ribosome. No functions of RL4 are known independent from the ribosomal complex. Inference to term "ribosome (GO:0005840)" part_of "presynapse (GO:0098793)" is trivial. C_ref CC: SynGO ID #1681 ("presynaptic ribosome") P_inf CC: SynGO ID #1634 P_inf CC additional: - Bayes et al.(2012), PMID:23071613, TableS1, prep:psd - Collins et al.(2006), PMID:16635246, consensus, prep:psd - Distler et al.(2014), PMID:25211037, Table S1, prep:synapse Complex membership: RL4 protein is a fixed member of the 60S ribosomal subunit complex. - Shown in crystal structure (PMID:28138070, see Fig.1, name: uL4) - GO annotations to "structural constituent of ribosome (GO:0003735)" (ISO and IEA). Experimental description: Briefly adult mouse brains (2-16 months, 20 animals, 10 g wet weight) were homogenized ... p. 915
Gene products: Rpl4

Annotated activities:
1. activity of Rpl4 [author statement without traceable support: PMID 16452087]
   occurs in: ribosome (part of presynapse) [PMID 16452087]